Map of fructose utilization pathway in A
Iterative reconstruction of a global metabolic model of Acinetobacter baylyi ADP1 using high-throughput growth phenotype and gene essentiality data. Maxime Durot, et al. BMC Syst Biol. 2008;2:85-85. PMC2606687, F5

Map of fructose utilization pathway in A. baylyi. Fructose utilization pathway produces fructose-1,6-biphosphate which should be a precursor for the biosynthesis of pentose phosphates and polysaccharides and for the tricarboxylic acid cycle. Model accordingly predicts growth with fructose as sole carbon source. Phenotyping experiments show no growth of A. baylyi with fructose as sole carbon source. Supposedly, the Embden-Meyerhof-Parnas (EMP) pathway may not operate in the glycolytic direction in A. baylyi, as already observed for glucose utilization [,]. See main text for details.
